LINC02694 (Homo sapiens): relations recorded in Comparative Toxicogenomics Database

LINC02694 is affected by 2-palmitoylglycerol [PMID 37199045]; aflatoxin B1 [PMID 27153756]; benzo[a]pyrene [PMID 27901495].